2-(3-{3-[(1E)-prop-1-en-1-yl]oxiran-2-yl}oxiran-2-yl)-5,6-dihydropyridine (cpd31780) in ModelSEED biochemistry

formula C12H15NO2, charge 0, mass 205.256; SMILES C/C=C/C1OC1C1OC1C1=NCCC=C1; InChIKey NRSAEIUAIRCEAW-GORDUTHDSA-N

MetaCyc CPD-19926

Formed in:
- 2-(3-{3-[(1E)-prop-1-en-1-yl]oxiran-2-yl}oxiran-2-yl)-5,6-dihydro-1H-pyridin-2-ol => H2O + H+ + 2-(3-{3-[(1E)-prop-1-en-1-yl]oxiran-2-yl}oxiran-2-yl)-5,6-dihydropyridine (rxn41164)
Consumed in:
- Acetylcysteine + 2-(3-{3-[(1E)-prop-1-en-1-yl]oxiran-2-yl}oxiran-2-yl)-5,6-dihydropyridine <=> (2R)-3-{[1-(5,6-dihydropyridin-2-yl)-2-hydroxy-2-{3-[(1E)-prop-1-en-1-yl]oxiran-2-yl}ethyl]sulfanyl}-2-acetamidopropanoate (rxn44474)